Molybdate (cpd11574) in ModelSEED biochemistry

formula MoO4, charge -2, mass 162.0

Synonyms: MOLYBDATE ION; MoO4-2; MoO42-; Molybdate ion; [MoO4](2-); molybdate ion; tetraoxidomolybdate(2-); tetraoxidomolybdate(VI)

KEGG C06232; MetaCyc CPD-3; ChEBI 36264; BiGG mobd

Formed in:
- H2O [inside] + ATP [inside] + Molybdate [outside] => ADP [inside] + Phosphate [inside] + H+ [inside] + Molybdate [inside] (rxn05619, EC 3.6.3.29, 3.A.1.8.-)
- Molybdate [inside] <=> Molybdate [outside] (rxn08956)
Consumed in:
- H+ + Molybdate + Adenylated molybdopterin => H2O + AMP + Molybdoenzyme molybdenum cofactor (rxn16583, EC 2.10.1.1)
- Molybdate + CPLX0-2541 <=> CPLX0-6 (rxn28792)
- Molybdate + Adenylated molybdopterin + Acceptor <=> AMP + RH + MoCo (trioxyo) (rxn59283)